vindoline, vindorosine and vinblastine biosynthesis (MetaCyc pathway; reactions matched in BKMS-react)

- 3alpha(S)-strictosidine beta-glucosidase (EC 3.2.1.105); raucaffricine beta-glucosidase (EC 3.2.1.125): strictosidine + H2O = D-glucose + strictosidine aglycone
   note: natural substrates
   ids: KEGG R03820; MetaCyc STRICTOSIDINE-BETA-GLUCOSIDASE-RXN; BRENDA BR15979
- deacetoxyvindoline 4-hydroxylase (EC 1.14.11.20): deacetoxyvindoline + 2-oxoglutarate + O2 = deacetylvindoline + succinate + CO2
   note: natural substrates
   ids: KEGG R05857; MetaCyc 1.14.11.20-RXN; BRENDA BR40516
- deacetoxyvindoline 4-hydroxylase (EC 1.14.11.20): vindolidine + 2-oxoglutarate + dioxygen = deacetylvindorosine + succinate + CO2
   note: natural substrates
   ids: MetaCyc RXN-18623
- tabersonine 16-O-methyltransferase (EC 2.1.1.94): S-adenosyl-L-methionine + 16-hydroxytabersonine = S-adenosyl-L-homocysteine + 16-methoxytabersonine
   note: Ref:1. J Plant Physiol 1986; 125: 147-156; natural substrates
   ids: KEGG R05885; MetaCyc 2.1.1.94-RXN; BRENDA BR43933
- 3-hydroxy-16-methoxy-2,3-dihydrotabersonine N-methyltransferase (EC 2.1.1.99): S-adenosyl-L-methionine + 3-hydroxy-16-methoxy-2,3-dihydrotabersonine = S-adenosyl-L-homocysteine + deacetoxyvindoline
   note: irreversible   Ref:1. DEVLIN Biochemistry 5th, p.805; natural substrates
   ids: KEGG R04013; MetaCyc 2.1.1.99-RXN; BRENDA BR43938
- 3-hydroxy-16-methoxy-2,3-dihydrotabersonine N-methyltransferase (EC 2.1.1.99): S-adenosyl-L-methionine + N-demethylvindolidine = S-adenosyl-L-homocysteine + vindolidine + H+
   note: natural substrates
   ids: MetaCyc RXN-18622
- deacetylvindoline O-acetyltransferase (EC 2.3.1.107): acetyl-CoA + deacetylvindoline = CoA + vindoline
   note: natural substrates
   ids: KEGG R03230; MetaCyc 2.3.1.107-RXN; SABIO-RK 3056; BRENDA BR43971
- deacetylvindoline O-acetyltransferase (EC 2.3.1.107): deacetylvindorosine + acetyl-CoA = vindorosine + coenzyme A
   note: natural substrates
   ids: MetaCyc RXN-18624
-  (EC 2.3.1.M59): stemmadenine + acetyl-CoA = stemmadenine acetate + coenzyme A
   note: natural substrates
   ids: MetaCyc RXN-19971
- 3-hydroxy-1,2-didehydro-2,3-dihydrotabersonine reductase (EC 1.1.99.41): (3R)-3-hydroxy-16-methoxy-2,3-dihydrotabersonine + acceptor = (3R)-3-hydroxy-16-methoxy-1,2-didehydro-2,3-dihydrotabersonine + reduced acceptor
   note: natural substrates, generic
   ids: MetaCyc RXN-18618; BRENDA BR52126
- 3-hydroxy-1,2-didehydro-2,3-dihydrotabersonine reductase (EC 1.1.99.41): (3R)-3-hydroxy-2,3-dihydrotabersonine + acceptor = (3R)-3-hydroxy-1,2-didehydro-2,3-dihydrotabersonine + reduced acceptor
   note: natural substrates, generic
   ids: MetaCyc RXN-18621; BRENDA BR52127
- tabersonine 16-hydroxylase (EC 1.14.14.103): tabersonine + dioxygen + reduced [NADPH-hemoprotein reductase] = 16-hydroxytabersonine + H2O + oxidized [NADPH-hemoprotein reductase]
   note: natural substrates, generic, protein
   ids: MetaCyc 1.14.13.73-RXN
- tabersonine 3-oxygenase (EC 1.14.14.50): tabersonine + reduced [NADPH-hemoprotein reductase] + dioxygen = (3R)-3-hydroxy-1,2-didehydro-2,3-dihydrotabersonine + oxidized [NADPH-hemoprotein reductase] + H2O
   note: natural substrates, generic, protein
   ids: MetaCyc RXN-18615
- tabersonine 3-oxygenase (EC 1.14.14.50): 16-methoxytabersonine + reduced [NADPH-hemoprotein reductase] + dioxygen = (3R)-3-hydroxy-16-methoxy-1,2-didehydro-2,3-dihydrotabersonine + oxidized [NADPH-hemoprotein reductase] + H2O
   note: natural substrates, generic, protein
   ids: MetaCyc RXN-18616
- no enzyme assigned: vinblastine + dioxygen = vincristine + H2O + H+
   note: This reaction is hypothetical, as no enzyme that catalyzes has been found yet.; natural substrates
   ids: MetaCyc RXN-18625
-  (EC 1.21.3.M1): stemmadenine acetate + dioxygen = precondylocarpine acetate + hydrogen peroxide
   note: natural substrates
   ids: MetaCyc RXN-19972
-  (EC 1.14.19.M23): 19E-geissoschizine + H+ + dioxygen + reduced [NADPH-hemoprotein reductase] = intermediate I + H2O + oxidized [NADPH-hemoprotein reductase]
   note: natural substrates, generic, protein
   ids: MetaCyc RXN-19985
- geissoschizine dehydrogenase (EC 1.3.1.36): 19E-geissoschizine + NADP+ = 4,21-dehydrogeissoschizine + NADPH
   note: natural substrates
   ids: MetaCyc GEISSOSCHIZINE-DEHYDROGENASE-RXN
- no enzyme assigned: stemmadenine + NADP+ = intermediate II + NADPH + H+
   note: natural substrates, generic
   ids: MetaCyc RXN-19983
- no enzyme assigned: dihydroprecondylocarpine acetate = dihydroprecondylocarpine acetate (enamine form)
   note: natural substrates
   ids: MetaCyc RXN-19977
-  (EC 1.3.1.M18): dihydroprecondylocarpine acetate + NADP+ = precondylocarpine acetate + NADPH + H+
   note: natural substrates
   ids: MetaCyc RXN-19978
- no enzyme assigned: alpha-3,4'-anhydrovinblastine radical + reduced two electron carrier = alpha-3,4'-anhydrovinblastine + oxidized electron carrier
   note: natural substrates, generic
   ids: MetaCyc RXN-20001
- no enzyme assigned: strictosidine aglycone = cathenamine + H2O
   note: natural substrates
   ids: MetaCyc RXN-8223
-  (EC 1.11.1): vindoline + catharanthine + hydrogen peroxide = alpha-3,4'-anhydrovinblastine radical + H2O
   note: natural substrates
   ids: MetaCyc RXN-8201
-  (EC SPONTANEOUS): 4,21-Dehydrogeissoschizine <=> Cathenamine
   note: spontaneous(following EC3.2.1.105 or R03820+R05844+R05845+R05824   reaction)   Ref:1. J Biol Chem. 2000;275(5):3051-3056; natural substrates
   ids: KEGG R05846; MetaCyc RXN-19979
- no enzyme assigned: intermediate II + NADP+ = intermediate I + NADPH + H+
   note: natural substrates, generic
   ids: MetaCyc RXN-19984
- no enzyme assigned: dihydroprecondylocarpine acetate (enamine form) = dehydrosecodine + acetate + H+
   note: natural substrates
   ids: MetaCyc RXN-19973
- no enzyme assigned: alpha-3,4'-anhydrovinblastine + H2O = vinblastine
   note: natural substrates
   ids: MetaCyc RXN-12023
- no enzyme assigned: dehydrosecodine = tabersonine
   note: natural substrates
   ids: MetaCyc RXN-19974
- no enzyme assigned: dehydrosecodine = catharanthine
   note: natural substrates
   ids: MetaCyc RXN-19975
Gene names in square brackets are Swiss-Prot proteins with that EC number.